Vascular endothelial HER2 inhibition disrupts cardiomyocyte calcium homeostasis via EGFR/STAT3/PTX3 axis leading to cardiac contractile dysfunction
Adverse outcome pathway 583, AOP-Wiki. Short name: Vascular endothelial HER2 inhibition disrupts cardiomyocyte calcium homeostasis

Abstract:
Cardiotoxicity denotes a prevalent adverse drug reaction encompassing direct structural damage, diastolic impairment, arrhythmias, vascular dysfunction, hemodynamic alterations, and compromised stress response. Established mechanisms include mitochondrial dysfunction, inhibition of cardiomyocyte survival pathways, fibrosis, impaired nitric oxide synthesis, and calcium cycling dysregulation. However, upstream molecular drivers of cardiotoxicity require further elucidation.
Monoclonal antibodies, exemplified by trastuzumab, represent a cardiotoxic drug class with high bioconversion efficiency. Trastuzumab targets human epidermal growth factor receptor 2 (HER2), demonstrating efficacy against HER2-overexpressing malignancies but concurrently elevating cardiovascular risk.
An adverse outcome pathway (AOP) has been proposed, potentially mediated by vascular endothelial HER2 inhibition. This AOP may clarify molecular mechanisms underlying cardiotoxicity. In this AOP, the Molecular Initiating Event (MIE) is " Vascular endothelial cell HER2 inhibition," triggering six Key Events (KEs): " EGFR activation, " " STAT3 phosphorylation, " " Increased STAT3 nuclear translocation, " " Increased PTX3 transcription, " "Increased PTX3 secretion, " and "Aberrant calcium signal in cardiomyocytes. " Ultimately, this pathway culminates in the Adverse Outcome (AO) of Cardiac dysfunction.

No key events are listed yet.

Known modulating factors:
Modulating Factor (MF) | Influence or Outcome | KER(s) involved
| |

References:
- Xu Z, Gao Z, Fu H, Zeng Y, Jin Y, Xu B, Zhang Y, Pan Z, Chen X, Zhang X, Wang X, Yan H, Yang X, Yang B, He Q, Luo P. PTX3 from vascular endothelial cells contributes to trastuzumab-induced cardiac complications. Cardiovasc Res. 2023 May 22;119(5):1250-1264.
- Mamoshina P, Rodriguez B, Bueno-Orovio A. Toward a broader view of mechanisms of drug cardiotoxicity. Cell Rep Med. 2021 Mar 16;2(3):100216.
- Carrizzo A, Lenzi P, Procaccini C, Damato A, Biagioni F, Ambrosio M, Amodio G, Remondelli P, Del Giudice C, Izzo R, Malovini A, Formisano L, Gigantino V, Madonna M, Puca AA, Trimarco B, Matarese G, Fornai F, Vecchione C. Pentraxin 3 Induces Vascular Endothelial Dysfunction Through a P-selectin/Matrix Metalloproteinase-1 Pathway. Circulation. 2015 Apr 28;131(17):1495-505; discussion 1505.
- Avalle L, Camporeale A, Morciano G, Caroccia N, Ghetti E, Orecchia V, Viavattene D, Giorgi C, Pinton P, Poli V. STAT3 localizes to the ER, acting as a gatekeeper for ER-mitochondrion Ca2+ fluxes and apoptotic responses. Cell Death Differ. 2019 May;26(5):932-942.
- Shraim BA, Moursi MO, Benter IF, Habib AM, Akhtar S. The Role of Epidermal Growth Factor Receptor Family of Receptor Tyrosine Kinases in Mediating Diabetes-Induced Cardiovascular Complications. Front Pharmacol. 2021 Aug 2; 12:701390.
Makki N, Thiel KW, Miller FJ Jr. The epidermal growth factor receptor and its ligands in cardiovascular disease. Int J Mol Sci. 2013 Oct 15;14(10):20597-613.